# The Kunitz-type Serine Protease Inhibitor (HAI) Family (TC 8.B.13)

Transporter Classification Database family. Class 8: Accessory Factors Involved in Transport; subclass 8.B: Ribosomally synthesized protein/peptide toxins/agonists that target channels and carriers. Superfamily: Protease Inhibitor-like (PI-l) Superfamily. 8 transport systems.

8.B.13.1.1  Kalicludine 3 toxin (59 aas) There are three types, AsKCl-3, which block Kv1.2 K+ channels. Shows 48% identity (e-11) with a central region of an Alzheimer's disease amyloid A4 homologue (1.C.50.1.1).
  Example: Kalicludine 3 of Anemonia sulcata (Q9TWF8) [Sea anemones]
  Protein: Q9TWF8 - KappaPI-actitoxin-Avd3d - Anemonia sulcata (Mediterranean snakelocks sea anemone) - Secreted
  PMIDs: 7559645
  Pfam: PF00014

8.B.13.1.2  Tabserpin of 76 aas and 1 TMS. It is a werine-type endopeptidase inhibitor.
  Example: Tabserpin of Tabanus yao (Horsefly)
  Protein: C1IBY4 - Tabkunin 1 - Tabanus yao (Horsefly) - 1 TMS

8.B.13.1.3  Pancreatic trypsin inhibitor-like isoform X1 of 123 aas and 1 TM
  Example: Trypsin inhibitor of Bubalus bubalis (water buffalo)
  Protein: XP_006042664 - XP_006042664.1 pancreatic trypsin inhibitor-like isoform X1 - Bubalus bubalis - 1 TMS

8.B.13.1.4  Kunitz/BPTI-like toxin of 84 aa
  Example: Toxin of Notechis scutatus (mainland tiger snake)
  Protein: XP_026545968 - XP_026545968.1 kunitz/BPTI-like toxin - Notechis scutatus

8.B.13.1.5  The HAI-1 protease inhibitor of 529 aas and 2 TMSs, N- and C-terminal.
  Example: HAI-1 of Homo sapiens
  Protein: SPINT1 (O43278) - Kunitz-type protease inhibitor 1 - Homo sapiens (Human) - 2 TMS - Secreted

8.B.13.2.1  Kunitz-type protease inhibitor 2 of 383 aas and 2 TMSs, N- and C-terminal. It is a member of the Kunitz_BAI (KU) Superfamily.
  Example: KU of Salvelinus alpinus (Arctic char)
  Protein: XP_023838292.1 - kunitz-type protease inhibitor 2 - Salvelinus alpinus - 1 TMS

8.B.13.2.2  Kunitz-type protease inhibitor 1-like isoform X1 of 528 aas and 2 TMSs, N- and C-terminal. It seems to have three internal repeats, the first two of about 134 aas, and the third shorter; the first starts at about residue 116, the second at about residue 257, and the third at about residue 391. The same regions are homologous to the shorter members of this superfamily (the proteolytically processed amyloid proteins, toxins and inhibitors, including thise with TC# 8.B.13.1.1 and 1.C.50.1.1.
  Example: KU of Oncorhynchus kisutch (coho salmon)
  Protein: XP_020356628 - XP_020356628.1 kunitz-type protease inhibitor 1-like isoform X1 - Oncorhynchus kisutch - 2 TMS

8.B.13.2.3  HAI-2 serine protease inhibitor of 252 aas and 2 TMSs, N- and C-terminal.
  Example: HAI-2 of Homo sapiens
  Protein: SPINT2 (O43291) - Kunitz-type protease inhibitor 2 - Homo sapiens (Human) - 2 TMS - Membrane / Single-pass type I membrane protein